2-(4-amino-3-methylphenyl)-5-fluorobenzothiazole
Homo sapiens, Comparative Toxicogenomics Database, MeSH C425784

2-(4-amino-3-methylphenyl)-5-fluorobenzothiazole results in increased expression of mRNA:
- APOE, CCS, CYGB, GPX2, PTGS2, SRXN1 (PMID 25781201)
- CYP1A1, CYP1B1 (PMID 14707267)
- IL6 (PMID 15655410)

2-(4-amino-3-methylphenyl)-5-fluorobenzothiazole results in decreased expression of mRNA:
- AOX1, EPHX2, IPCEF1, KRT1, MSRA, TPO (PMID 25781201)

2-(4-amino-3-methylphenyl)-5-fluorobenzothiazole results in increased phosphorylation of protein:
- MAPK8, MAPK9 (PMID 25781201)

2-(4-amino-3-methylphenyl)-5-fluorobenzothiazole results in decreased activity of protein:
- AHR (PMID 15655410)

2-(4-amino-3-methylphenyl)-5-fluorobenzothiazole results in increased expression of protein:
- CYP1A1 (PMID 14707267)

Interactions in context:
- [2-(4-amino-3-methylphenyl)-5-fluorobenzothiazole binds to AHR protein] which results in increased activity of BRCA1 protein (PMID 18259752)
- AHR protein results in increased susceptibility to 2-(4-amino-3-methylphenyl)-5-fluorobenzothiazole (PMID 25781201)
- BRCA1 protein promotes the reaction [2-(4-amino-3-methylphenyl)-5-fluorobenzothiazole results in increased expression of CYP1A1 mRNA] (PMID 16567799)
- 2-methyl-2H-pyrazole-3-carboxylic acid (2-methyl-4-o-tolylazophenyl)amide inhibits the reaction [2-(4-amino-3-methylphenyl)-5-fluorobenzothiazole results in increased expression of CYGB mRNA] (PMID 25781201)
- 4-(4-fluorophenyl)-2-(4-hydroxyphenyl)-5-(4-pyridyl)imidazole inhibits the reaction [2-(4-amino-3-methylphenyl)-5-fluorobenzothiazole results in increased expression of CYGB mRNA] (PMID 25781201)
- alpha-naphthoflavone inhibits the reaction [2-(4-amino-3-methylphenyl)-5-fluorobenzothiazole results in increased expression of CYGB mRNA] (PMID 25781201)
- CC 401 inhibits the reaction [2-(4-amino-3-methylphenyl)-5-fluorobenzothiazole results in increased expression of CYGB mRNA] (PMID 25781201)
- Dactinomycin inhibits the reaction [2-(4-amino-3-methylphenyl)-5-fluorobenzothiazole results in increased expression of CYGB mRNA] (PMID 25781201)
- EUK-134 inhibits the reaction [2-(4-amino-3-methylphenyl)-5-fluorobenzothiazole results in increased expression of CYGB mRNA] (PMID 25781201)
- pyrazolanthrone inhibits the reaction [2-(4-amino-3-methylphenyl)-5-fluorobenzothiazole results in increased expression of CYGB mRNA] (PMID 25781201)
- CYP1A1 protein affects the metabolism of and results in increased activity of and results in increased susceptibility to 2-(4-amino-3-methylphenyl)-5-fluorobenzothiazole (PMID 14707267)
- CYP1A1 protein results in increased oxidation of 2-(4-amino-3-methylphenyl)-5-fluorobenzothiazole (PMID 22734839)
- CYP2S1 protein results in increased reduction of 2-(4-amino-3-methylphenyl)-5-fluorobenzothiazole metabolite (PMID 23682735)
- [CYP2S1 protein results in increased reduction of Hydroxylamine] which results in increased chemical synthesis of 2-(4-amino-3-methylphenyl)-5-fluorobenzothiazole (PMID 22734839)
- Oxygen affects the reaction [CYP2S1 protein results in increased reduction of 2-(4-amino-3-methylphenyl)-5-fluorobenzothiazole metabolite] (PMID 23682735)
- CYP2W1 protein results in increased oxidation of 2-(4-amino-3-methylphenyl)-5-fluorobenzothiazole (PMID 22734839)
- [CYP2W1 protein results in increased oxidation of 2-(4-amino-3-methylphenyl)-5-fluorobenzothiazole] which results in increased chemical synthesis of Hydroxylamine (PMID 22734839)

Effects on cell and tissue processes:
- 2-(4-amino-3-methylphenyl)-5-fluorobenzothiazole results in increased DNA metabolic process, in Breast, Cell Line, Tumor (PMID 25781201)
- [2-(4-amino-3-methylphenyl)-5-fluorobenzothiazole results in increased DNA metabolic process] which results in increased abundance of 8-Hydroxy-2'-Deoxyguanosine, in Breast, Cell Line, Tumor (PMID 25781201)
- 4-(4-fluorophenyl)-2-(4-hydroxyphenyl)-5-(4-pyridyl)imidazole inhibits the reaction [2-(4-amino-3-methylphenyl)-5-fluorobenzothiazole results in increased DNA metabolic process], in Breast, Cell Line, Tumor (PMID 25781201)
- alpha-naphthoflavone inhibits the reaction [2-(4-amino-3-methylphenyl)-5-fluorobenzothiazole results in increased DNA metabolic process], in Breast, Cell Line, Tumor (PMID 25781201)
- pyrazolanthrone inhibits the reaction [2-(4-amino-3-methylphenyl)-5-fluorobenzothiazole results in increased DNA metabolic process], in Breast, Cell Line, Tumor (PMID 25781201)
- 2-(4-amino-3-methylphenyl)-5-fluorobenzothiazole results in increased positive regulation of apoptotic process, in Breast, Cell Line, Tumor (PMID 25781201)
- 4-(4-fluorophenyl)-2-(4-hydroxyphenyl)-5-(4-pyridyl)imidazole inhibits the reaction [2-(4-amino-3-methylphenyl)-5-fluorobenzothiazole results in increased positive regulation of apoptotic process], in Breast, Cell Line, Tumor (PMID 25781201)
- alpha-naphthoflavone inhibits the reaction [2-(4-amino-3-methylphenyl)-5-fluorobenzothiazole results in increased positive regulation of apoptotic process], in Breast, Cell Line, Tumor (PMID 25781201)
- pyrazolanthrone inhibits the reaction [2-(4-amino-3-methylphenyl)-5-fluorobenzothiazole results in increased positive regulation of apoptotic process], in Breast, Cell Line, Tumor (PMID 25781201)
- 2-(4-amino-3-methylphenyl)-5-fluorobenzothiazole results in increased positive regulation of JNK cascade, in Breast, Cell Line, Tumor (PMID 25781201)
- 2-methyl-2H-pyrazole-3-carboxylic acid (2-methyl-4-o-tolylazophenyl)amide inhibits the reaction [2-(4-amino-3-methylphenyl)-5-fluorobenzothiazole results in increased positive regulation of JNK cascade], in Breast, Cell Line, Tumor (PMID 25781201)
- Acetylcysteine inhibits the reaction [2-(4-amino-3-methylphenyl)-5-fluorobenzothiazole results in increased positive regulation of JNK cascade], in Breast, Cell Line, Tumor (PMID 25781201)
- alpha-naphthoflavone inhibits the reaction [2-(4-amino-3-methylphenyl)-5-fluorobenzothiazole results in increased positive regulation of JNK cascade], in Breast, Cell Line, Tumor (PMID 25781201)
- EUK-134 inhibits the reaction [2-(4-amino-3-methylphenyl)-5-fluorobenzothiazole results in increased positive regulation of JNK cascade], in Breast, Cell Line, Tumor (PMID 25781201)
- pyrazolanthrone inhibits the reaction [2-(4-amino-3-methylphenyl)-5-fluorobenzothiazole results in increased positive regulation of JNK cascade], in Breast, Cell Line, Tumor (PMID 25781201)
- 2-(4-amino-3-methylphenyl)-5-fluorobenzothiazole results in increased positive regulation of p38MAPK cascade, in Breast, Cell Line, Tumor (PMID 25781201)
- 2-methyl-2H-pyrazole-3-carboxylic acid (2-methyl-4-o-tolylazophenyl)amide inhibits the reaction [2-(4-amino-3-methylphenyl)-5-fluorobenzothiazole results in increased positive regulation of p38MAPK cascade], in Breast, Cell Line, Tumor (PMID 25781201)
- 4-(4-fluorophenyl)-2-(4-hydroxyphenyl)-5-(4-pyridyl)imidazole inhibits the reaction [2-(4-amino-3-methylphenyl)-5-fluorobenzothiazole results in increased positive regulation of p38MAPK cascade], in Breast, Cell Line, Tumor (PMID 25781201)
- Acetylcysteine inhibits the reaction [2-(4-amino-3-methylphenyl)-5-fluorobenzothiazole results in increased positive regulation of p38MAPK cascade], in Breast, Cell Line, Tumor (PMID 25781201)
- alpha-naphthoflavone inhibits the reaction [2-(4-amino-3-methylphenyl)-5-fluorobenzothiazole results in increased positive regulation of p38MAPK cascade], in Breast, Cell Line, Tumor (PMID 25781201)
- EUK-134 inhibits the reaction [2-(4-amino-3-methylphenyl)-5-fluorobenzothiazole results in increased positive regulation of p38MAPK cascade], in Breast, Cell Line, Tumor (PMID 25781201)
- 2-(4-amino-3-methylphenyl)-5-fluorobenzothiazole results in increased positive regulation of reactive oxygen species biosynthetic process, in Breast, Cell Line, Tumor (PMID 25781201)
- 2-methyl-2H-pyrazole-3-carboxylic acid (2-methyl-4-o-tolylazophenyl)amide inhibits the reaction [2-(4-amino-3-methylphenyl)-5-fluorobenzothiazole results in increased positive regulation of reactive oxygen species biosynthetic process], in Breast, Cell Line, Tumor (PMID 25781201)
- 4-(4-fluorophenyl)-2-(4-hydroxyphenyl)-5-(4-pyridyl)imidazole inhibits the reaction [2-(4-amino-3-methylphenyl)-5-fluorobenzothiazole results in increased positive regulation of reactive oxygen species biosynthetic process], in Breast, Cell Line, Tumor (PMID 25781201)
- Acetylcysteine inhibits the reaction [2-(4-amino-3-methylphenyl)-5-fluorobenzothiazole results in increased positive regulation of reactive oxygen species biosynthetic process], in Breast, Cell Line, Tumor (PMID 25781201)
- alpha-naphthoflavone inhibits the reaction [2-(4-amino-3-methylphenyl)-5-fluorobenzothiazole results in increased positive regulation of reactive oxygen species biosynthetic process], in Breast, Cell Line, Tumor (PMID 25781201)
- CC 401 inhibits the reaction [2-(4-amino-3-methylphenyl)-5-fluorobenzothiazole results in increased positive regulation of reactive oxygen species biosynthetic process], in Breast, Cell Line, Tumor (PMID 25781201)
- EUK-134 inhibits the reaction [2-(4-amino-3-methylphenyl)-5-fluorobenzothiazole results in increased positive regulation of reactive oxygen species biosynthetic process], in Breast, Cell Line, Tumor (PMID 25781201)
- pyrazolanthrone inhibits the reaction [2-(4-amino-3-methylphenyl)-5-fluorobenzothiazole results in increased positive regulation of reactive oxygen species biosynthetic process], in Breast, Cell Line, Tumor (PMID 25781201)
